Cytokine
Organism: Homo sapiens
Source: Wang, function

Members (7):
- CER1, CXCL8, IFNG, IL9, LEP, LTA, TNFSF9